2-Amino-4,5-dihydroxy-6-oxo-7-(phosphonooxy)heptanoate (cpd31252) in ModelSEED biochemistry

formula C7H12NO9P, charge -2, mass 287.0406; SMILES [NH3+][C@@H](CC(O)C(O)C(=O)COP(=O)([O-])[O-])C(=O)[O-]; InChIKey OABFYXXSGQYCAM-ZNRXLLLOSA-L

Synonyms: 2-Amino-4,5-dihydroxy-6-one-heptanoic acid-7-phosphate; 2-Amino-4,5-dihydroxy-6-oxo-7-(phosphonooxy)heptanoic acid

KEGG C20644

Consumed in:
- 2-Amino-4,5-dihydroxy-6-oxo-7-(phosphonooxy)heptanoate => 2 H2O + Phosphate + H+ + 3,4-AHBA (rxn40262, EC 4.1.99.20)
- 2-Amino-4,5-dihydroxy-6-oxo-7-(phosphonooxy)heptanoate <=> Glycerone-phosphate + L-Aspartate4-semialdehyde (rxn40416, EC 4.1.2.56)